Pathway figure: Hierarchical protein binding at the rDNA locus and intersections with SUMO
Paper: SUMO Pathway Modulation of Regulatory Protein Binding at the Ribosomal DNA Locus in Saccharomyces cerevisiae. Jennifer Gillies, et al. Genetics. 2016 Apr;202(4):1377-1394. PMC4905256, F8
Automatic matches of the figure's words to Homo sapiens gene names (unchecked): TOP1, NET1, SMC2, SMC4

Caption: Hierarchical protein binding at the rDNA locus and intersections with SUMO. Fob1 binds to the replication fork barrier (RFB) and is responsible for localizing Net1, Tof2, and Top1 to this site (; ). Tof2 increases the interaction of Fob1 with the rDNA (thin arrow). Net1 is also localized to the transcription initiation region through binding to RNAPI. Sir2 depends on Net1 for localization to the rDNA (). Tof2 can also bind Cdc14 and the cohibin complex (; ; ; ). The cohibin complex binds to and localizes cohesin, condensin, the Src1-Nur1 complex, and Ulp2 (; ; ; ). Experimentally determined sumoylation of individual proteins is indicated by an encircled “S” next to the protein. RNAPI contains 14 subunits; 12 of these subunits are sumoylated, including Rpa190, which is the specific subunit bound by Net1 (; ). ARS, autonomously replicating sequence.
